2 reactions in ModelSEED biochemistry, ordered through shared intermediates.

1. O2 + 4 H+ + Isethionate + Acceptor <=> 2 H2O + Sulfoacetaldehyde + Donor-H2
  isethionate dehydrogenase, rxn23912; EC 1.1.1.-
2. O2 + Isethionate + Donor-H2 <=> 2 H2O + Sulfoacetaldehyde + Acceptor
  unnamed reaction, rxn42294

The MetaCyc pathway above is isethionate degradation.
Classes: Sulfur Compound Metabolism; Inorganic Nutrient Metabolism; Degradation/Utilization/Assimilation